Histone-lysine N-methyltransferase SETMAR (gene SETMAR, UniProt Q53H47, HMDBP09036, locus 3p26.1); also called Histone-lysine N-methyltransferase, HsMar1, Mariner transposase Hsmar1, Metnase, SET domain and mariner transposase fusion gene-containing protein

Organism: Homo sapiens
EC: 2.1.1.357, 3.1.-.-
Location: Nucleus (Probable); Chromosome (Probable)
General function: Involved in zinc ion binding
Specific function: Histone methyltransferase that methylates 'Lys-4' and 'Lys-36' of histone H3, 2 specific tags for epigenetic transcriptional activation. Specifically mediates dimethylation of H3 'Lys-36'. Has sequence-specific DNA-binding activity and recognizes the 19-mer core of the 5'-terminal inverted repeats (TIRs) of the Hsmar1 element. Has DNA nicking activity. Has in vivo end joining activity and may mediate genomic integration of foreign DNA.
Domains: SET (PF00856), Pre-SET (PF05033), Transposase_1 (PF01359), Transposase_5 (PF01498)

Reactions
S-Adenosylmethionine + L-lysine-[histone] = S-Adenosylhomocysteine + N(6)-methyl-L-lysine-[histone] (experimental data)
Protein lysine + S-Adenosylmethionine = Protein N6-methyl-L-lysine + S-Adenosylhomocysteine (experimental data; R03875)
S-Adenosylmethionine + Protein N6-methyl-L-lysine = S-Adenosylhomocysteine + Protein N6,N6-dimethyl-L-lysine (experimental data; R04866)
S-Adenosylmethionine + Protein N6,N6-dimethyl-L-lysine = S-Adenosylhomocysteine + Protein N6,N6,N6-trimethyl-L-lysine (experimental data; R04867)

Associated metabolites
S-Adenosylmethionine; S-Adenosylhomocysteine

Pathways
Lysine degradation (map00310)

Gene Ontology
Biological process: DNA double-strand break processing; negative regulation of cell cycle arrest; DNA integration; DNA catabolic process, endonucleolytic; negative regulation of chromosome organization; positive regulation of double-strand break repair via nonhomologous end joining; transposition, DNA-mediated
Cellular component: nucleus; chromosome
Component: organelle; membrane-bounded organelle; intracellular membrane-bounded organelle; nucleus
Function: ion binding; cation binding; metal ion binding; binding; catalytic activity; transition metal ion binding; zinc ion binding; transferase activity; nucleic acid binding; dna binding; transferase activity, transferring one-carbon groups; methyltransferase activity; protein methyltransferase activity; protein-lysine n-methyltransferase activity; histone-lysine n-methyltransferase activity; transposase activity
Molecular function: metal ion binding; zinc ion binding; histone-lysine N-methyltransferase activity; endonuclease activity; structure-specific DNA binding; transposase activity
Process: metabolic process; cellular process; cellular component organization at cellular level; organelle organization; chromosome organization; chromatin organization; chromatin modification; macromolecule metabolic process; cellular macromolecule metabolic process; dna metabolic process; dna recombination; dna integration; transposition, dna-mediated

References
PMID 15489334, PMID 18187866, PMID 16641997, PMID 16332963, PMID 16672366, PMID 9461395, PMID 17877369, PMID 17403897